Peptidoglycan biosynthesis in Ligilactobacillus salivarius (strain UCC118) (Lactobacillus salivarius)

Class: Cell wall biogenesis

Member: D-alanine--D-alanine ligase, gene ddl (LSL_1083), UniProt Q1WT60, EC 6.3.2.4
  2 D-alanine + ATP = D-alanyl-D-alanine + ADP + phosphate + H(+) [RHEA:11224]
  Cofactors: Mg(2+), Mn(2+)
  Location: Cytoplasm
  Evidence for the pathway: by sequence model
Member: Phospho-N-acetylmuramoyl-pentapeptide-transferase, gene mraY (LSL_1052), UniProt Q1WT98, EC 2.7.8.13
  UDP-N-acetyl-alpha-D-muramoyl-L-alanyl-gamma-D-glutamyl-L-lysyl-D-alanyl-D-alanine + di-trans,octa-cis-undecaprenyl phosphate = Mur2Ac(oyl-L-Ala-gamma-D-Glu-L-Lys-D-Ala-D-Ala)-di-trans,octa-cis-undecaprenyl diphosphate + UMP [RHEA:21920]
  Cofactors: Mg(2+)
  Location: Cell membrane; Multi-pass membrane protein
  Function: Catalyzes the initial step of the lipid cycle reactions in the biosynthesis of the cell wall peptidoglycan: transfers peptidoglycan precursor phospho-MurNAc-pentapeptide from UDP-MurNAc-pentapeptide onto the lipid carrier undecaprenyl phosphate, yielding undecaprenyl-pyrophosphoryl-MurNAc-pentapeptide, known as lipid I.
  Evidence for the pathway: by sequence model
Member: UDP-N-acetylenolpyruvoylglucosamine reductase, gene murB (LSL_1148), UniProt Q1WSZ5, EC 1.3.1.98
  UDP-N-acetyl-alpha-D-muramate + NADP(+) = UDP-N-acetyl-3-O-(1-carboxyvinyl)-alpha-D-glucosamine + NADPH + H(+) [RHEA:12248]
  Cofactors: FAD
  Location: Cytoplasm
  Function: Cell wall formation.
  Evidence for the pathway: by sequence model
Member: UDP-N-acetylmuramate--L-alanine ligase, gene murC (LSL_0485), UniProt Q1WUP1, EC 6.3.2.8
  UDP-N-acetyl-alpha-D-muramate + L-alanine + ATP = UDP-N-acetyl-alpha-D-muramoyl-L-alanine + ADP + phosphate + H(+) [RHEA:23372]
  Location: Cytoplasm
  Function: Cell wall formation.
  Evidence for the pathway: by sequence model
Member: UDP-N-acetylmuramoylalanine--D-glutamate ligase, gene murD (LSL_1051), UniProt Q1WT99, EC 6.3.2.9
  UDP-N-acetyl-alpha-D-muramoyl-L-alanine + D-glutamate + ATP = UDP-N-acetyl-alpha-D-muramoyl-L-alanyl-D-glutamate + ADP + phosphate + H(+) [RHEA:16429]
  Location: Cytoplasm
  Evidence for the pathway: by sequence model
Member: UDP-N-acetylmuramyl-tripeptide synthetase, gene murE (LSL_0016), UniProt Q1WVQ8, EC 6.3.2.-
  Location: Cytoplasm
  Function: Catalyzes the addition of an amino acid to the nucleotide precursor UDP-N-acetylmuramoyl-L-alanyl-D-glutamate (UMAG) in the biosynthesis of bacterial cell-wall peptidoglycan.
  Evidence for the pathway: by sequence model
Member: UDP-N-acetylglucosamine--N-acetylmuramyl-(pentapeptide) pyrophosphoryl-undecaprenol N-acetylglucosamine transferase, gene murG (LSL_1050), UniProt Q1WTA0, EC 2.4.1.227
  Mur2Ac(oyl-L-Ala-gamma-D-Glu-L-Lys-D-Ala-D-Ala)-di-trans,octa-cis-undecaprenyl diphosphate + UDP-N-acetyl-alpha-D-glucosamine = beta-D-GlcNAc-(1->4)-Mur2Ac(oyl-L-Ala-gamma-D-Glu-L-Lys-D-Ala-D-Ala)-di-trans,octa-cis-undecaprenyl diphosphate + UDP + H(+) [RHEA:23192]
  Location: Cell membrane; Peripheral membrane protein; Cytoplasmic side
  Evidence for the pathway: by sequence model
